MNXR191474: reaction in the MetaNetX namespace

Reaction: GTP (MNXM1103553) + 2 Hydrogen oxide (MNXM1108316) = 8-oxo-GTP (MNXM1371550) + H2O (WATER)
Mass and charge balanced.
Compounds:
- GTP (MNXM1103553; chebi:37565), C10H12N5O14P3, charge -4, SMILES NC1=NC2=C(N=CN2[C@@H]2O[C@H](COP(=O)([O-])OP(=O)([O-])OP(=O)([O-])[O-])[C@@H](O)[C@H]2O)C(=O)N1
- Hydrogen oxide (MNXM1108316; seedM:cpd17154), HO, charge 0, SMILES [H]O
- 8-oxo-GTP (MNXM1371550; seedM:cpd23375), C10H12N5O15P3, charge -4, SMILES NC1=NC(=O)C2=C(N1)N([C@@H]1O[C@H](COP(=O)([O-])OP(=O)([O-])OP(=O)([O-])O)[C@@H](O)[C@H]1O)C(=O)[N-]2
- H2O (WATER; mnx:WATER), H2O, charge 0, SMILES [H]O[H]

The same reaction in each source database:
- ModelSEED rxn45387: GTP + 2 Hydrogen oxide = H2O + H+ + 8-oxo-GTP
